USP14: pathway-derived functional interactions
Reactome functional interaction network. Organism: Homo sapiens.

- USP14 acts on [activation] CHUK, IKBKB.
- USP14 acts on and is inhibited (-) by [activation, catalysis, inhibition] NLRC5.
- USP14 is functionally linked, without direction, to [same complex, shared input] ADRM1, PSMA1, PSMA2, PSMA3, PSMA4, PSMA5, PSMA6, PSMA7, PSMB1, PSMB2, PSMB3, PSMB4, PSMB5, PSMB6, PSMB7, PSMC1, PSMC2, PSMC3, PSMC4, PSMC5, PSMC6, PSMD1, PSMD11, PSMD12, PSMD13, PSMD14, PSMD2, PSMD3, PSMD6, PSMD7, PSMD8, SEM1.